Metabolic activation of heteroatom-substituted benzene derivatives to reactive “quinoid” intermediates that can covalently modify proteins and/or cause oxidative stress
Role of Biotransformation in Drug-Induced Toxicity: Influence of Intra- and Inter-Species Differences in Drug Metabolism. Thomas A. Baillie, et al. Drug Metab Pharmacokinet. ;26(1):15-29. PMC4675351, F3

Metabolic activation of heteroatom-substituted benzene derivatives to reactive “quinoid” intermediates that can covalently modify proteins and/or cause oxidative stress. For the pathway leading to reactive oxygen species, X = oxygen or nitrogen, and Y = oxygen.
